Protein: Tec (tec protein tyrosine kinase)
Species: Mus musculus
Database: PhosphoSitePlus regulatory sites
Protein type: EC 2.7.10.2; KINASE; Kinase, protein; Protein kinase, TK; Protein kinase, tyrosine (non-receptor)
UniProt: P24604

Modified sites with a known effect (1):
- Y518 phosphorylation: RYVLDDQyTSSSGAK | domain PK_Tyr_Ser-Thr | function: molecular association, regulation; enzymatic activity, induced | protein binding: DOK1 (induced) | PMID 20697350
